# MDFI (MyoD family inhibitor)

Organism: Homo sapiens
Source: CollecTRI2
Regulator class: candidate transcription cofactor
Content: signed links from curated resources and from text mining of abstracts (ExTRI2); counts in brackets are statements of an increase or a decrease

Activated targets (10):
- COX4I1 (cytochrome c oxidase subunit 4I1): ExTRI2; PMID 33553177
- ACADM (acyl-CoA dehydrogenase medium chain): ExTRI2; PMID 33553177
- HIC1 (HIC ZBTB transcriptional repressor 1): ExTRI2; PMID 32457453
- PPARGC1A (PPARG coactivator 1 alpha): ExTRI2; PMID 33553177
- FN1 (fibronectin 1): ExTRI2 (4 up, 0 down); PMID 31984795
- CYCS (cytochrome c, somatic): ExTRI2; PMID 33553177
- ACOX1 (acyl-CoA oxidase 1): ExTRI2; PMID 33553177
- PDK4 (pyruvate dehydrogenase kinase 4): ExTRI2; PMID 33553177
- CAMK2B (calcium/calmodulin dependent protein kinase II beta): ExTRI2; PMID 33553177
- MYOG (myogenin): ExTRI2; PMID 33553177

Repressed targets (11):
- SERTAD2 (SERTA domain containing 2): ExTRI2; PMID 21664411
- MYOD1 (myogenic differentiation 1): ExTRI2 (3 up, 3 down); PMID 33553177, 31212688, 8797820, 11389974
- THY1 (Thy-1 cell surface antigen): ExTRI2; PMID 23915242
- DCTN6 (dynactin subunit 6): ExTRI2; PMID 23915242
- CDKN1A (cyclin dependent kinase inhibitor 1A): ExTRI2; PMID 23915242
- SERTAD3 (SERTA domain containing 3): ExTRI2; PMID 21664411
- ITGB1 (integrin subunit beta 1): ExTRI2; PMID 23915242
- HNF4A (hepatocyte nuclear factor 4 alpha): ExTRI2; PMID 17090604
- SERTAD1 (SERTA domain containing 1): ExTRI2; PMID 21664411
- LEF1 (lymphoid enhancer binding factor 1): ExTRI2 (0 up, 2 down); PMID 17090604
- FBXW7 (F-box and WD repeat domain containing 7): ExTRI2; PMID 21664411

Targets with no sign in the literature, given a positive sign by the database's default rules (3):
- FCGR3A (Fc gamma receptor IIIa): ExTRI2; PMID 27693641
- TRPC1 (transient receptor potential cation channel subfamily C member 1): ExTRI2; PMID 23770672
- ZIC5 (Zic family zinc finger 5): ExTRI2; PMID 15465018
